Reaction: 1-Phosphatidyl-myo-inositol (MNXM730340) [side 1] = 1-Phosphatidyl-myo-inositol (MNXM730340) [side 2]
Mass and charge balanced. Transport between compartments.
Compounds:
- 1-Phosphatidyl-myo-inositol (MNXM730340; seedM:cpd11822)

The same reaction in each source database:
- ModelSEED: 1-Phosphatidyl-myo-inositol [inside] = 1-Phosphatidyl-myo-inositol [outside]

Names: phosphatidyl-1D-myo-insoitol nuclear transport, yeast-specific; PTD1INOtn_SC; phosphatidyl-1D-myo-insoitol transport, yeast-specific

Source identifiers: ModelSEED rxn09810
MetaNetX MNXR145900
